EC 1.4.3.3: D-amino-acid oxidase (BRENDA) (part 1 of 19)
Reaction: a D-amino acid + H2O + O2 = a 2-oxo carboxylate + NH3 + H2O2
Class: Oxidoreductases > Acting on the CH-NH2 group of donors > With oxygen as acceptor
Synonyms: chDAO, D-AAO, D-amino acid oxidase, D-amino-acid-oxidase, D-aminoacid oxidase, DAAO, DAMOX, DAO, DAO1, DaoE, hDAAO, ophio-amino-acid oxidase, oxidase, D-amino acid, PEG-DAO, pkDAAO, RgDAAO, TvDAAO, TvDAO, LH99
BRENDA pathways: alanine metabolism; glycine metabolism; lysine metabolism
KEGG pathways: Alanine, aspartate and glutamate metabolism; Arginine and proline metabolism; Biosynthesis of secondary metabolites; Glycine, serine and threonine metabolism; Penicillin and cephalosporin biosynthesis; Tryptophan metabolism
MetaCyc pathways: L-lysine degradation V; butanol and isobutanol biosynthesis (engineered)

Protein:
- Sus scrofa, Rhodotorula toruloides, Candida tropicalis, Trigonopsis variabilis, Neurospora crassa, Chlorella vulgaris, [Candida] boidinii, Homo sapiens, Achatina achatina, Arion ater, Mus musculus, Acrostalagmus luteoalbus, Candida parapsilosis, Fusarium oxysporum, Chaunax fimbriatus, Cololabis saira, Cyprinus carpio, Evynnis tumifrons, Lateolabrax japonicus, Oncorhynchus keta, Oncorhynchus masou, Oncorhynchus mykiss, Pagrus major, Paralichthys olivaceus, Plecoglossus altivelis, Pseudopleuronectes yokohamae, Sardinops melanostictus, Scomber japonicus, Thamnaconus tessellatus, Trachurus japonicus, Verasper variegatus, Anadara broughtonii, Meretrix lusoria, Mizuhopecten yessoensis, Mytilus galloprovincialis, Octopus vulgaris, Penaeus japonicus, Procambarus clarkii, Todarodes pacificus, Tresus keenae, Turbo cornutus, Rattus norvegicus, Gallus gallus, Komagataella pastoris, Trigonopsis variabilis CBS 4095, Trigonopsis variabilis ATCC 10679, Xenopus laevis, Schizosaccharomyces pombe, Glutamicibacter protophormiae, Bradyrhizobium japonicum [Bright 1975, Dixon 1965a, Dixon 1965b, Dixon 1965c, Tosa 1974, Harbron 1992, Simonetta 1989, Pollegioni 1992, Yoshizawa 1986, Watanabe 1989, Tarelli 1990, Yagi 1971, Berg 1976, Rosenfeld 1977, Pistorius 1977, Parkin 1979, Hamilton 1982, Simonetta 1982, Carrera 1983, Szwajcer 1985, Kubicek-Pranz 1985, Schraeder 1996, Bergmeyer 1974, Leonil 1985, Tu 1973]
- further papers [Simonetta 1987, Yurimoto 2001, Setoyama 2002, Molla 2000, Ju 1998, Pollegioni 2000, Pollegioni 1993a, Pollegioni 1994, Pollegioni 1995, Pilone 2000, Vikartovska-Welwardova 1999, Parveen 2001, Moreno 1996, Pollegioni 1993b, Bakke 2004, Tishkov 2005, Boselli 2004, Betancor 2003, Pollegioni 2004, Sarower 2003b, Pollegioni 2002, Pollegioni 2003, Sarower 2004, Molla 2003, Verweij 1993]
- further papers [Dememes 2006, Dib 2007, Zheng 2006, Hamase 2005, Bakke 2006, Dib 2006, Maekawa 2005, Wu 2006, Park 2006, Setoyama 2006, Trampitsch 2005, Kawazoe 2006, Tanaka 2007, Verrall 2007, Hashimoto 2007, Corvin 2007a, Khoronenkova 2008a, Pernot 2008, Halvey 2007, Tan 2007, Nidetzky 2007, Nahalka 2008, Kim 2008, Wang 2008a, Wang 2008b]
- further papers [Pollegioni 2007a, Kawazoe 2007b, Hashimoto 2008, Adage 2008, Fang 2008, Sacchi 2008, Kuan 2008, Rosini 2008, Iwana 2008, Ferraris 2008, Corvin 2007b, Madeira 2008, Mora 2009, Liu 2008, Williams 2009, Khoronenkova 2008b, Hashimoto 2009, Kim 2009, Dib 2008, Nguyen 2009, Ono 2009, Habl 2009, Smith 2009, Abou El-Magd 2009, Tojo 2009]
- further papers [Verrall 2009, Romano 2009, Caldinelli 2009, Mueller 2010, Katane 2010a, Konno 2010, Chung 2010, Mitchell 2010, Tan 2011, Sacchi 2012, Miyoshi 2012, Komarova 2012, Soma 2013, Kopf 2011, Frattini 2011, Hondo 2013, Gisby 2012, Hou 2013, Pollegioni 2011, Luks 2017, Sacchi 2013, Hin 2016, Xie 2016, Sasabe 2014, Chang 2013]
- further papers [Du 2015, Hin 2015, Notarangelo 2015, Yoshimoto 2014, Han 2015, Liu 2017, Jiang 2017]
- C57BL/6J mice; Mus musculus, Mus musculus C57/BL6J [Labrie 2009b]
- CBS 4095; Trigonopsis variabilis, Trigonopsis variabilis CBS 4095 [Lutz-Wahl 2006]
- Male Slc:ddy mice; Mus musculus [Hashimoto 2009]
- Norwegian schizophrenia patients; Homo sapiens [Wirgenes 2009]
- gene Y69Ap; Caenorhabditis elegans [Katane 2010b]
- male F344 Fischer, Wistar, and Sprague-Dawley rats; Rattus norvegicus [Konno 2009]
- male Sprague Dawley rats; Rattus norvegicus [Zain 2010]
- male Wistar rats; Rattus norvegicus [Smith 2009, Zhao 2009a]
- male sprague-dawley rats; Rattus norvegicus [Duplantier 2009]
- recombinant; Homo sapiens [Molla 2006]
- A0A077JN67; Rubrobacter xylanophilus [Takahashi 2014]
- dao (A0A0E3JXD9); uncultured bacterium [Ou 2015]

References:
[Bright 1975] Bright, H.J.; Porter, D.J.T. Flavoprotein oxidases (1975), The Enzymes, 3rd Ed. (Boyer, P. D. , ed. ), 12, 421-505.
[Dixon 1965a] Dixon, M.; Kleppe, K. D-Amino acid oxidase I. Dissociation and recombination of the holoenzyme (1965), Biochim. Biophys. Acta, 96, 357-367.
[Dixon 1965b] Dixon, M.; Kleppe, K. D-Amino acid oxidase II. specificity, competitive inhibition and reaction sequence (1965), Biochim. Biophys. Acta, 96, 368-382.
[Dixon 1965c] Dixon, M.; Kleppe, K. D-Amino acid oxidase II. Effect of pH (1965), Biochim. Biophys. Acta, 96, 383-389.
[Tosa 1974] Tosa, T.; Sano, R.; Chibata, I. Immobilized D-amino acid oxidase. Preparation, some enzymatic properties, and potential uses (1974), Agric. Biol. Chem., 38, 1529-1534.
[Harbron 1992] Harbron, S.; Fisher, M.; Rabin, B.R. Large scale preparation and purification of apo-D-aminoacid oxidase for use in novel amplification assays (1992), Biotechnol. Tech., 6, 55-60.
[Simonetta 1989] Simonetta, M.P.; Pollegioni, L.; Casalin, P.; Curti, B.; Ronchi, S. Properties of D-amino-acid oxidase from Rhodotorula gracilis (1989), Eur. J. Biochem., 180, 199-204.
[Pollegioni 1992] Pollegioni, L.; Falbo, A.; Pilone, M.S. Specificity and kinetics of Rhodotorula gracilis D-amino acid oxidase (1992), Biochim. Biophys. Acta, 1120, 11-16.
[Yoshizawa 1986] Yoshizawa, M.; Ueda, M.; Mozaffar, S.; Tanaka, A. Some properties of peroxisome-associated D-amino acid oxidase from Candida tropicalis (1986), Agric. Biol. Chem., 50, 2637-2638.
[Watanabe 1989] Watanabe, F.; Fukui, K.; Momoi, K.; Miyake, Y. Expression of normal and abnormal porcine kidney D-amino acid oxidase in Escherichia coli: purification and characterization of the enzymes (1989), Biochem. Biophys. Res. Commun., 165, 1422-1427.
[Tarelli 1990] Tarelli, G.T.; Vanoni, M.A.; Negri, A.; Curti, B. Characterization of a fully active N-terminal 37-kDa polypeptide obtained by limited tryptic cleavage of pig kidney D-amino acid oxidase (1990), J. Biol. Chem., 265, 21242-21246.
[Yagi 1971] Yagi, K. D-Amino acid oxidase and its complexes (hog kidney) (1971), Methods Enzymol., 17B, 608-622.
[Berg 1976] Berg, C.P.; Rodden, F.A. Purification of D-amino oxidase from Trigonopsis variabilis (1976), Anal. Biochem., 71, 214-222.
[Rosenfeld 1977] Rosenfeld, M.G.; Leiter, E.H. Isolation and characterization of a mitochondrial D-amino acid oxidase from Neurospora crassa (1977), Can. J. Biochem., 55, 66-74.
[Pistorius 1977] Pistorius, E.K.; Voss, H. A D-amino acid oxidase from Chlorella vulgaris (1977), Biochim. Biophys. Acta, 481, 395-406.
[Parkin 1979] Parkin, K.; Hultin, H.O. Immobilization and characterization of D-amino acid oxidase (1979), Biotechnol. Bioeng., 21, 939-953.
[Hamilton 1982] Hamilton, G.A.; Buckthal, D.J. The inhibition of mammalian D-amino acid oxidase by metabolites and drugs. Inferences concerning physiological function (1982), Bioorg. Chem., 11, 350-370.
[Simonetta 1982] Simonetta, M.P.; Vanoni, M.A.; Curti, B. D-Amino acid oxidase activity in the yeast Rhodotorula gracilis (1982), FEMS Microbiol. Lett., 15, 27-31.
[Carrera 1983] Carrera, G.; Pasta, P.; Curti, B. Renaturation studies of free and immobilized D-amino-acid oxidase (1983), Biochim. Biophys. Acta, 745, 181-188.
[Szwajcer 1985] Szwajcer, E.; Mosbach, K. Isolation and partial characterization of a D-amino acid oxidase active against cephalosporin. c from the yeast Trigonopsis variabilis (1985), Biotechnol. Lett., 7, 1-7.
[Kubicek-Pranz 1985] Kubicek-Pranz, E.M.; Röhr, M. D-amino acid oxidase from the yeast Trigonopsis variabilis (1985), J. Appl. Biochem., 7, 104-113.
[Schraeder 1996] Schraeder, T.; Andreesen, J.R. Properties and chemical modification of D-amino acid oxidase from Trigonopsis variabilis (1996), Arch. Microbiol., 165, 41-47.
[Bergmeyer 1974] Bergmeyer, H.U. D-Aminosäure-Oxydase (1974), Methods Enzym. Anal. , 3rd Ed. (Bergmeyer, H. U. , ed. ), 1, 460-461.
[Leonil 1985] Leonil, J.; Langrene, S.; Sicsic, S.; Le Goffic, F. Purification of D-amino acid oxidase apoenzyme by affinity chromatography on Cibacron Blue Sepharose (1985), J. Chromatogr., 347, 316-319.
[Tu 1973] Tu, S.C.; Edelstein, S.J.; McCormick, D.B. A modified purification method and properties of pure porcine D-amino acid oxidase (1973), Arch. Biochem. Biophys., 159, 889-896.
[Simonetta 1987] Simonetta, M.P.; Vanoni, M.A.; Casalin, P. Purification and properties of D-amino-acid oxidase, an inducible flavoenzyme from Rhodotorula gracilis (1987), Biochim. Biophys. Acta, 914, 136-142.
[Yurimoto 2001] Yurimoto, H.; Hasegawa, T.; Sakai, Y.; Kato, N.; Biosci. Biotechnol. Biochem. 65, 627-633 (2001) Characterization and high-level production of D-amino acid oxidase in Candida boidinii
[Setoyama 2002] Setoyama, C.; Nishina,Y.; Tamaoki, H.; Mizutani, H.; Miyahara, I.; Hirotsu, K.; Shiga, K.; Miura, R. Effects of hydrogen bond in association with flavin and substrate in flavoenzyme D-amino acid oxidase. The catalytic and structural roles of gly313 and thr317 (2002), J. Biochem., 131, 59-69.
[Molla 2000] Molla, G.; Porrini, D.; Job, V.; Motteran, L.; Vegezzi, C.; Campaner, S.; Pilone, M.S.; Pollegioni, L. Role of arginine 285 in the active site of Rhodotorula gracilis D-amino acid oxidase. A site-directed mutagenesis study (2000), J. Biol. Chem., 275, 24715-24721.
[Ju 1998] Ju, S.S.; Lin, L.L.; Wang, W.C.; Hsu, W.H. A conserved aspartate is essential for FAD binding and catalysis in the D-amino acid oxidase from Trigonopsis variabilis (1998), FEBS Lett., 436, 119-122.
[Pollegioni 2000] Pollegioni, L.; Porrini, D.; Molla, G.; Pilone, M.S. Redox potentials and their pH dependence of D-amino-acid oxidase of Rhodotorula gracilis and Trigonopsis variabilis (2000), Eur. J. Biochem., 267, 6624-6632.
[Pollegioni 1993a] Pollegioni, L.; Langkau, B.; Tischer, W.; Ghisla, S.; Pilone, M.S. Kinetic mechanism of D-amino acid oxidases from Rhodotorula gracilis and Trigonopsis variabilis (1993), J. Biol. Chem., 268, 13850-13857.
[Pollegioni 1994] Pollegioni, L.; Fukui, K.; Massey, V. Studies on the kinetic mechanism of pig kidney D-amino acid oxidase by site-directed mutagenesis of tyrosine 224 and tyrosine 228 (1994), J. Biol. Chem., 269, 31666-31673.
[Pollegioni 1995] Pollegioni, L.; Ceciliani, F.; Curti, B.; Ronchi, S.; Pilone, M.S.; Biochem. J. 310, 577-583 (1995) Studies on the structural and functional aspects of Rhodotorula gracilis D-amino acid oxidase by limited trypsinolysis
[Pilone 2000] Pilone, M.S. D-Amino acid oxidase: new findings (2000), Cell. Mol. Life Sci., 57, 1732-1747.
[Vikartovska-Welwardova 1999] Vikartovska-Welwardova, A.; Michalkova, E.; Gemeiner, P.; Welward, L. Stabilization of D-amino-acid oxidase from Trigonopsis variabilis by manganese dioxide (1999), Folia Microbiol. (Praha), 44, 380-384.
[Parveen 2001] Parveen, Z.; Large, A.; Grewal, N.; Lata, N.; Cancio, I.; Cajaraville, M.P.; Perry, C.J.; Connock, M.J. D-Aspartate oxidase and D-amino acid oxidase are localized in the peroxisomes of terrestrial gastropods (2001), Eur. J. Cell Biol., 80, 651-660.
[Moreno 1996] Moreno, J.A.; Montes, F.J.; Catalan, J.; Galan, M.A. Inhibition of D-amino acid oxidase by alpha-keto acids analogs of amino acids (1996), Enzyme Microb. Technol., 18, 379-382.
[Pollegioni 1993b] Pollegioni, L.; Buto, S.; Tischer, W.; Ghisla, S.; Pilone, M.S. Characterization of D-amino acid oxidase from Trigonopsis variabilis (1993), Biochem. Mol. Biol. Int., 31, 709-717.
[Bakke 2004] Bakke, M.; Kajiyama, N. Improvement in thermal stability and substrate binding of pig kidney D-amino acid oxidase by chemical modification (2004), Appl. Biochem. Biotechnol., 112, 123-131.
[Tishkov 2005] Tishkov, V.I.; Khoronenkova, S.V. D-Amino acid oxidase: structure, catalytic mechanism, and practical application (2005), Biochemistry, 70, 40-54.
[Boselli 2004] Boselli, A.; Piubelli, L.; Molla, G.; Sacchi, S.; Pilone, M.S.; Ghisla, S.; Pollegioni, L. On the mechanism of Rhodotorula gracilis D-amino acid oxidase: role of the active site serine 335 (2004), Biochim. Biophys. Acta, 1702, 19-32.
[Betancor 2003] Betancor, L.; Hidalgo, A.; Fernandez-Lorente, G.; Mateo, C.; Rodriguez, V.; Fuentes, M.; Lopez-Gallego, F.; Fernandez-Lafuente, R.; Guisan, J.M. Use of physicochemical tools to determine the choice of optimal enzyme: stabilization of D-amino acid oxidase (2003), Biotechnol. Prog., 19, 784-788.
[Pollegioni 2004] Pollegioni, L.; Caldinelli, L.; Molla, G.; Sacchi, S.; Pilone, M.S. Catalytic properties of D-amino acid oxidase in cephalosporin C bioconversion: a comparison between proteins from different sources (2004), Biotechnol. Prog., 20, 467-473.
[Sarower 2003b] Sarower, M.G.; Matsui, T.; Abe, H. Distribution and characteristics of D-amino acid and D-aspartate oxidases in fish tissues (2003), J. Exp. Zool. A, 295, 151-159.
[Pollegioni 2002] Pollegioni, L.; Diederichs, K.; Molla, G.; Umhau, S.; Welte, W.; Ghisla, S.; Pilone, M.S. Yeast D-amino acid oxidase: structural basis of its catalytic properties (2002), J. Mol. Biol., 324, 535-546.
[Pollegioni 2003] Pollegioni, L.; Iametti, S.; Fessas, D.; Caldinelli, L.; Piubelli, L.; Barbiroli, A.; Pilone, M.S.; Bonomi, F. Contribution of the dimeric state to the thermal stability of the flavoprotein D-amino acid oxidase (2003), Protein Sci., 12, 1018-1029.
[Sarower 2004] Sarower, M.G.; Matsui, T.; Abe, H. Distribution and substrate specificity of D-amino acid and D-aspartate oxidases in marine invertebrates (2004), Science Asia, 30, 335-340.
[Molla 2003] Molla, G.; Motteran, L.; Piubelli, L.; Pilone, M.S.; Pollegioni, L. Regulation of D-amino acid oxidase expression in the yeast Rhodotorula gracilis (2003), Yeast, 20, 1061-1069.
[Verweij 1993] Verweij, J.; Vroom, E.D. Industrial transformation of penicillins and cephalosporins (1993), Rec. Trav. Chim. Pays-Bas, 112, 66-81.
[Dememes 2006] Dememes, D.; Mothet, J.P.; Nicolas, M.T. Cellular distribution of d-serine, serine racemase and d-amino acid oxidase in the rat vestibular sensory epithelia (2006), Neuroscience, 137, 991-997.
[Dib 2007] Dib, I.; Stanzer, D.; Nidetzky, B. Trigonopsis variabilis D-amino aacid oxidase: control of protein quality and opportunities for biocatalysis through production in Escherichia coli (2007), Appl. Environ. Microbiol., 73, 331-333.
[Zheng 2006] Zheng, H.; Wang, X.; Chen, J.; Zhu, K.; Zhao, Y.; Yang, Y.; Yang, S.; Jiang, W. Expression, purification, and immobilization of His-tagged D-amino acid oxidase of Trigonopsis variabilis in Pichia pastoris (2006), Appl. Microbiol. Biotechnol., 70, 683-689.
[Hamase 2005] Hamase, K.; Konno, R.; Morikawa, A.; Zaitsu, K. Sensitive determination of D-amino acids in mammals and the effect of D-amino-acid oxidase activity on their amounts (2005), Biol. Pharm. Bull., 28, 1578-1584.
[Bakke 2006] Bakke, M.; Setoyama, C.; Miura, R.; Kajiyama, N. Thermostabilization of porcine kidney D-amino acid oxidase by a single amino acid substitution (2006), Biotechnol. Bioeng., 93, 1023-1027.
[Dib 2006] Dib, I.; Slavica, A.; Riethorst, W.; Nidetzky, B. Thermal inactivation of D-amino acid oxidase from Trigonopsis variabilis occurs via three parallel paths of irreversible denaturation (2006), Biotechnol. Bioeng., 94, 645-654.
[Maekawa 2005] Maekawa, M.; Okamura, T.; Kasai, N.; Hori, Y.; Summer, K.H.; Konno, R. D-amino-acid oxidase is involved in D-serine-induced nephrotoxicity (2005), Chem. Res. Toxicol., 18, 1678-1682.
[Wu 2006] Wu, M.; Zhou, X.J.; Konno, R.; Wang, Y.X. D-dopa is unidirectionally converted to L-dopa by D-amino acid oxidase, followed by dopa transaminase (2006), Clin. Exp. Pharmacol. Physiol., 33, 1042-1046.
[Molla 2006] Molla, G.; Sacchi, S.; Bernasconi, M.; Pilone, M.S.; Fukui, K.; Polegioni, L. Characterization of human D-amino acid oxidase (2006), FEBS Lett., 580, 2358-2364.
[Park 2006] Park, H.K.; Shishido, Y.; Ichise-Shishido, S.; Kawazoe, T.; Ono, K.; Iwana, S.; Tomita, Y.; Yorita, K.; Sakai, T.; Fukui, K. Potential role for astroglial D-amino acid oxidase in extracellular D-serine metabolism and cytotoxicity (2006), J. Biochem., 139, 295-304.
[Setoyama 2006] Setoyama, C.; Nishina, Y.; Mizutani, H.; Miyahara, I.; Hirotsu, K.; Kamiya, N.; Shiga, K.; Miura, R. Engineering the substrate specificity of porcine kidney D-amino acid oxidase by mutagenesis of the active-site lid (2006), J. Biochem., 139, 873-879.
[Lutz-Wahl 2006] Lutz-Wahl, S.; Trost, E.M.; Wagner, B.; Manns, A.; Fischer, L. Performance of D-amino acid oxidase in presence of ionic liquids (2006), J. Biotechnol., 124, 163-171.
[Trampitsch 2005] Trampitsch, C.; Slavica, A.; Riethorst, W.; Nidetzky, B. Reaction of Trigonopsis variabilis D-amino acid oxidase with 2,6-dichloroindophenol: kinetic characterization and development of an oxygen-independent assay of the enzyme activity (2005), J. Mol. Catal. B, 32, 271-278.
[Kawazoe 2006] Kawazoe, T.; Tsuge, H.; Pilone, M.S.; Fukui, K. Crystal structure of human D-amino acid oxidase: context-dependent variability of the backbone conformation of the VAAGL hydrophobic stretch located at the si-face of the flavin ring (2006), Protein Sci., 15, 2708-2717.
[Tanaka 2007] Tanaka, H.; Yamamoto, A.; Ishida, T.; Horiike, K. Simultaneous measurement of D-serine dehydratase and d-amino acid oxidase activities by the detection of 2-oxo-acid formation with reverse-phase high-performance liquid chromatography (2007), Anal. Biochem., 362, 83-88.
[Verrall 2007] Verrall, L.; Walker, M.; Rawlings, N.; Benzel, I.; Kew, J.N.; Harrison, P.J.; Burnet, P.W. D-Amino acid oxidase and serine racemase in human brain: normal distribution and altered expression in schizophrenia (2007), Eur. J. Neurosci., 26, 1657-1669.
[Hashimoto 2007] Hashimoto, A.; Yoshikawa, M.; Andoh, H.; Yano, H.; Matsumoto, H.; Kawaguchi, M.; Oka, T.; Kobayashi, H. Effects of MK-801 on the expression of serine racemase and D-amino acid oxidase mRNAs and on the D-serine levels in rat brain (2007), Eur. J. Pharmacol., 555, 17-22.
[Corvin 2007a] Corvin, A.; McGhee, K.A.; Murphy, K.; Donohoe, G.; Nangle, J.M.; Schwaiger, S.; Kenny, N.; Clarke, S.; Meagher, D.; Quinn, J.; Scully, P.; Baldwin, P.; Browne, D.; Walsh, C.; Waddington, J.L.; Morris, D.W.; Gill, M. Evidence for association and epistasis at the DAOA/G30 and D-amino acid oxidase loci in an Irish schizophrenia sample (2007), Am. J. Med. Genet. B Neuropsychiatr. Genet., 144B, 949-953.
[Khoronenkova 2008a] Khoronenkova, S.V.; Tishkov, V.I. High-throughput screening assay for D-amino acid oxidase (2008), Anal. Biochem., 374, 405-410.
[Pernot 2008] Pernot, P.; Mothet, J.P.; Schuvailo, O.; Soldatkin, A.; Pollegioni, L.; Pilone, M.; Adeline, M.T.; Cespuglio, R.; Marinesco, S. Characterization of a yeast D-amino acid oxidase microbiosensor for D-serine detection in the central nervous system (2008), Anal. Chem., 80, 1589-1597.
[Halvey 2007] Halvey, P.J.; Hansen, J.M.; Johnson, J.M.; Go, Y.M.; Samali, A.; Jones, D.P. Selective oxidative stress in cell nuclei by nuclear-targeted D-amino acid oxidase (2007), Antioxid. Redox Signal., 9, 807-816.
[Tan 2007] Tan, Q.; Song, Q.; Zhang, Y.; Wei, D. Characterization and application of D-amino acid oxidase and catalase within permeabilized Pichia pastoris cells in bioconversions (2007), Appl. Biochem. Biotechnol., 136, 279-289.
[Nidetzky 2007] Nidetzky, B. Stability and stabilization of D-amino acid oxidase from the yeast Trigonopsis variabilis (2007), Biochem. Soc. Trans., 35, 1588-1592.
[Nahalka 2008] Nahalka, J.; Dib, I.; Nidetzky, B. Encapsulation of Trigonopsis variabilis D-amino acid oxidase and fast comparison of the operational stabilities of free and immobilized preparations of the enzyme (2008), Biotechnol. Bioeng., 99, 251-260.
[Kim 2008] Kim, S.; Kim, N.; Shin, C.; Kim, C. Optimization of culture condition for the production of D-amino acid oxidase in a recombinant Escherichia coli (2008), Biotechnol. Bioprocess Eng., 13, 144-149.
[Wang 2008a] Wang, S.J.; Yu, C.Y.; Lee, C.K.; Chern, M.K.; Kuan, I.C. Subunit fusion of two yeast D-amino acid oxidases enhances their thermostability and resistance to H2O2 (2008), Biotechnol. Lett., 30, 1415-1422.
[Wang 2008b] Wang, S.J.; Yu, C.Y.; Kuan, I.C. Stabilization of native and double D-amino acid oxidases from Rhodosporidium toruloides and Trigonopsis variabilis by immobilization on streptavidin-coated magnetic beads (2008), Biotechnol. Lett., 30, 1973-1981.
[Pollegioni 2007a] Pollegioni, L.; Piubelli, L.; Sacchi, S.; Pilone, M.S.; Molla, G. Physiological functions of D-amino acid oxidases: from yeast to humans (2007), Cell. Mol. Life Sci., 64, 1373-1394.
[Kawazoe 2007b] Kawazoe, T.; Park, H.K.; Iwana, S.; Tsuge, H.; Fukui, K. Human D-amino acid oxidase: an update and review (2007), Chem. Rec., 7, 305-315.
[Hashimoto 2008] Hashimoto, A.; Konno, R.; Yano, H.; Yoshikawa, M.; Tamaki, R.; Matsumoto, H.; Kobayashi, H. Mice lacking D-amino acid oxidase activity exhibit marked reduction of methamphetamine-induced stereotypy (2008), Eur. J. Pharmacol., 586, 221-225.
[Adage 2008] Adage, T.; Trillat, A.C.; Quattropani, A.; Perrin, D.; Cavarec, L.; Shaw, J.; Guerassimenko, O.; Giachetti, C.; Greco, B.; Chumakov, I.; Halazy, S.; Roach, A.; Zaratin, P. In vitro and in vivo pharmacological profile of AS057278, a selective D-amino acid oxidase inhibitor with potential anti-psychotic properties (2008), Eur. Neuropsychopharmacol., 18, 200-214.
[Fang 2008] Fang, J.; Deng, D.; Nakamura, H.; Akuta, T.; Qin, H.; Iyer, A.K.; Greish, K.; Maeda, H. Oxystress inducing antitumor therapeutics via tumor-targeted delivery of PEG-conjugated D-amino acid oxidase (2008), Int. J. Cancer, 122, 1135-1144.
[Sacchi 2008] Sacchi, S.; Bernasconi, M.; Martineau, M.; Mothet, J.P.; Ruzzene, M.; Pilone, M.S.; Pollegioni, L.; Molla, G. pLG72 modulates intracellular D-serine levels through its interaction with D-amino acid oxidase: Effect on schizophrenia susceptibility (2008), J. Biol. Chem., 283, 22244-22256.
[Kuan 2008] Kuan, I.; Liao, R.; Hsieh, H.; Chen, K.; Yu, C. Properties of Rhodotorula gracilis D-amino acid oxidase immobilized on magnetic beads through His-tag (2008), J. Biosci. Bioeng., 105, 110-115.
[Rosini 2008] Rosini, E.; Molla, G.; Rossetti, C.; Pilone, M.S.; Pollegioni, L.; Sacchi, S. A biosensor for all D-amino acids using evolved D-amino acid oxidase (2008), J. Biotechnol., 135, 377-384.
[Iwana 2008] Iwana, S.; Kawazoe, T.; Park, H.K.; Tsuchiya, K.; Ono, K.; Yorita, K.; Sakai, T.; Kusumi, T.; Fukui, K. Chlorpromazine oligomer is a potentially active substance that inhibits human D-amino acid oxidase, product of a susceptibility gene for schizophrenia (2008), J. Enzyme Inhib. Med. Chem., 23, 901-911.
[Ferraris 2008] Ferraris, D.; Duvall, B.; Ko, Y.S.; Thomas, A.G.; Rojas, C.; Majer, P.; Hashimoto, K.; Tsukamoto, T. Synthesis and biological evaluation of D-amino acid oxidase inhibitors (2008), J. Med. Chem., 51, 3357-3359.
[Corvin 2007b] Corvin, A.; Donohoe, G.; McGhee, K.; Murphy, K.; Kenny, N.; Schwaiger, S.; Nangle, J.M.; Morris, D.; Gill, M. D-amino acid oxidase (DAO) genotype and mood symptomatology in schizophrenia (2007), Neurosci. Lett., 426, 97-100.
[Madeira 2008] Madeira, C.; Freitas, M.E.; Vargas-Lopes, C.; Wolosker, H.; Panizzutti, R. Increased brain D-amino acid oxidase (DAAO) activity in schizophrenia (2008), Schizophr. Res., 101, 76-83.
[Konno 2009] Konno, R.; Okamura, T.; Kasai, N.; Summer, K.H.; Niwa, A. Mutant rat strain lacking D-amino-acid oxidase (2009), Amino Acids, 37, 367-375.
[Mora 2009] Mora, M.F.; Giacomelli, C.E.; Garcia, C.D. Interaction of D-amino acid oxidase with carbon nanotubes: implications in the design of biosensors (2009), Anal. Chem., 81, 1016-1022.
[Liu 2008] Liu, Y.; Li, Q.; Zhu, H.; Yang, J. High soluble expression of D-amino acid oxidase in Escherichia coli regulated by a native promoter (2008), Appl. Biochem. Biotechnol., 158, 313-322.
[Williams 2009] Williams, M. Commentary: genome-based CNS drug discovery: D-amino acid oxidase (DAAO) as a novel target for antipsychotic medications: progress and challenges (2009), Biochem. Pharmacol., 78, 1360-1365.
[Khoronenkova 2008b] Khoronenkova, S.V.; Tishkov, V.I. D-amino acid oxidase: physiological role and applications (2008), Biochemistry (Moscow), 73, 1511-1518.
[Hashimoto 2009] Hashimoto, K.; Fujita, Y.; Horio, M.; Kunitachi, S.; Iyo, M.; Ferraris, D.; Tsukamoto, T. Co-administration of a D-amino acid oxidase inhibitor potentiates the efficacy of D-serine in attenuating prepulse inhibition deficits after administration of dizocilpine (2009), Biol. Psychiatry, 65, 1103-1106.
[Kim 2009] Kim, S.J.; Park, H.W.; Shin, C.H.; Kim, C.W. Establishment of a cryopreservation method for the industrial use of D-amino acid oxidase-overexpressing Escherichia coli (2009), Biosci. Biotechnol. Biochem., 73, 299-303.
[Dib 2008] Dib, I.; Nidetzky, B. The stabilizing effects of immobilization in D-amino acid oxidase from Trigonopsis variabilis (2008), BMC Biotechnol., 8, 72.
[Nguyen 2009] Nguyen, L.P.; Hsu, E.L.; Chowdhury, G.; Dostalek, M.; Guengerich, F.P.; Bradfield, C.A. D-amino acid oxidase generates agonists of the aryl hydrocarbon receptor from D-tryptophan (2009), Chem. Res. Toxicol., 22, 1897-1904.
[Duplantier 2009] Duplantier, A.J.; Becker, S.L.; Bohanon, M.J.; Borzilleri, K.A.; Chrunyk, B.A.; Downs, J.T.; Hu, L.Y.; El-Kattan, A.; James, L.C.; Liu, S.; Lu, J.; Maklad, N.; Mansour, M.N.; Mente, S.; Piotrowski, M.A.; Sakya, S.M.; Sheehan, S.; Steyn, S.J.; Strick, C.A.; Williams, V.A.; Zhang, L. Discovery, SAR, and pharmacokinetics of a novel 3-hydroxyquinolin-2(1H)-one series of potent D-amino acid oxidase (DAAO) inhibitors (2009), J. Med. Chem., 52, 3576-3585.
[Ono 2009] Ono, K.; Shishido, Y.; Park, H.K.; Kawazoe, T.; Iwana, S.; Chung, S.P.; Abou El-Magd, R.M.; Yorita, K.; Okano, M.; Watanabe, T.; Sano, N.; Bando, Y.; Arima, K.; Sakai, T.; Fukui, K. Potential pathophysiological role of D-amino acid oxidase in schizophrenia: immunohistochemical and in situ hybridization study of the expression in human and rat brain (2009), J. Neural Transm., 116, 1335-1347.
[Habl 2009] Habl, G.; Zink, M.; Petroianu, G.; Bauer, M.; Schneider-Axmann, T.; von Wilmsdorff, M.; Falkai, P.; Henn, F.A.; Schmitt, A. Increased D-amino acid oxidase expression in the bilateral hippocampal CA4 of schizophrenic patients: a post-mortem study (2009), J. Neural Transm., 116, 1657-1665.
[Smith 2009] Smith, S.M.; Uslaner, J.M.; Yao, L.; Mullins, C.M.; Surles, N.O.; Huszar, S.L.; McNaughton, C.H.; Pascarella, D.M.; Kandebo, M.; Hinchliffe, R.M.; Sparey, T.; Brandon, N.J.; Jones, B.; Venkatraman, S.; Young, M.B.; Sachs, N.; Jacobson, M.A.; Hutson, P.H. The behavioral and neurochemical effects of a novel D-amino acid oxidase inhibitor compound 8 [4H-thieno [3,2-b]pyrrole-5-carboxylic acid] and D-serine (2009), J. Pharmacol. Exp. Ther., 328, 921-930.
[Zhao 2009a] Zhao, W.J.; Gao, Z.Y.; Wei, H.; Nie, H.Z.; Zhao, Q.; Zhou, X.J.; Wang, Y.X. Spinal D-amino acid oxidase contributes to neuropathic pain in rats (2009), J. Pharmacol. Exp. Ther., 332, 248-254.
[Abou El-Magd 2009] Abou El-Magd, R.; Park, H.; Kawazoe, T.; Iwana, S.; Ono, K.; Chung, S.; Miyano, M.; Yorita, K.; Sakai, T.; Fukui, K.; J. Psychopharmacol. (Oxford) 2009, 1-13 (2009) The effect of risperidone on D-amino acid oxidase activity as a hypothesis for a novel mechanism of action in the treatment of schizophrenia
[Tojo 2009] Tojo, Y.; Hamase, K.; Konno, R.; Koyanagi, S.; Ohdo, S.; Zaitsu, K. Simple and rapid genotyping of D-amino acid oxidase gene recognizing a crucial variant in the ddY strain using microchip electrophoresis (2009), J. Sep. Sci., 32, 430-436.
[Verrall 2009] Verrall, L.; Burnet, P.W.; Betts, J.F.; Harrison, P.J. The neurobiology of D-amino acid oxidase and its involvement in schizophrenia (2009), Mol. Psychiatry, 15, 122-137.
[Wirgenes 2009] Wirgenes, K.V.; Djurovic, S.; Agartz, I.; Jonsson, E.G.; Werge, T.; Melle, I.; Andreassen, O.A. Dysbindin and D-amino-acid-oxidase gene polymorphisms associated with positive and negative symptoms in schizophrenia (2009), Neuropsychobiology, 60, 31-36.
[Labrie 2009b] Labrie, V.; Clapcote, S.J.; Roder, J.C.; Pharmacol. Biochem. Behav. 91, 610-620 (2009) Mutant mice with reduced NMDA-NR1 glycine affinity or lack of D-amino acid oxidase function exhibit altered anxiety-like behaviors
[Romano 2009] Romano, D.; Molla, G.; Pollegioni, L.; Marinelli, F. Optimization of human D-amino acid oxidase expression in Escherichia coli (2009), Protein Expr. Purif., 68, 72-78.
[Caldinelli 2009] Caldinelli, L.; Molla, G.; Sacchi, S.; Pilone, M.S.; Pollegioni, L. Relevance of weak flavin binding in human D-amino acid oxidase (2009), Protein Sci., 18, 801-810.
[Mueller 2010] Mueller, M.; Kratzer, R.; Schiller, M.; Slavica, A.; Rechberger, G.; Kollroser, M.; Nidetzky, B. The role of Cys108 in Trigonopsis variabilis D-amino acid oxidase examined through chemical oxidation studies and point mutations C108S and C108D (2010), Biochim. Biophys. Acta, 1804, 1483-1491.
[Katane 2010a] Katane, M.; Saitoh, Y.; Hanai, T.; Sekine, M.; Furuchi, T.; Koyama, N.; Nakagome, I.; Tomoda, H.; Hirono, S.; Homma, H. Thiolactomycin inhibits D-aspartate oxidase: a novel approach to probing the active site environment (2010), Biochimie, 92, 1371-1378.
[Zain 2010] Zain, Z.M.; ONeill, R.D.; Lowry, J.P.; Pierce, K.W.; Tricklebank, M.; Dewa, A.; Ab Ghani, S. Development of an implantable D-serine biosensor for in vivo monitoring using mammalian D-amino acid oxidase on a poly (o-phenylenediamine) and Nafion-modified platinum-iridium disk electrode (2010), Biosens. Bioelectron., 25, 1454-1459.
[Katane 2010b] Katane, M.; Saitoh, Y.; Seida, Y.; Sekine, M.; Furuchi, T.; Homma, H.; Chem. Biodivers. 7, 1424-1434 (2010) Comparative characterization of three D-aspartate oxidases and one D-amino acid oxidase from Caenorhabditis elegans
[Konno 2010] Konno, R.; Hamase, K.; Maruyama, R.; Zaitsu, K. Mutant mice and rats lacking D-amino acid oxidase (2010), Chem. Biodivers., 7, 1450-1458.
[Chung 2010] Chung, S.P.; Sogabe, K.; Park, H.K.; Song, Y.; Ono, K.; Abou El-Magd, R.M.; Shishido, Y.; Yorita, K.; Sakai, T.; Fukui, K. Potential cytotoxic effect of hydroxypyruvate produced from D-serine by astroglial D-amino acid oxidase (2010), J. Biochem., 148, 743-753.
[Mitchell 2010] Mitchell, J.; Paul, P.; Chen, H.J.; Morris, A.; Payling, M.; Falchi, M.; Habgood, J.; Panoutsou, S.; Winkler, S.; Tisato, V.; Hajitou, A.; Smith, B.; Vance, C.; Shaw, C.; Mazarakis, N.D.; de Belleroche, J. Familial amyotrophic lateral sclerosis is associated with a mutation in D-amino acid oxidase (2010), Proc. Natl. Acad. Sci. USA, 107, 7556-7561.
[Tan 2011] Tan, Q.; Zhang, Y.; Wei, D. Characterization and stability of D-amino acid oxidase and catalase within the permeabilized recombinant Pichia pastoris cells (2011), Afr. J. Biotechnol., 10, 19153-19160.
[Sacchi 2012] Sacchi, S.; Caldinelli, L.; Cappelletti, P.; Pollegioni, L.; Molla, G. Structure-function relationships in human D-amino acid oxidase (2012), Amino Acids, 43, 1833-1850.
[Miyoshi 2012] Miyoshi, Y.; Konno, R.; Sasabe, J.; Ueno, K.; Tojo, Y.; Mita, M.; Aiso, S.; Hamase, K. Alteration of intrinsic amounts of D-serine in the mice lacking serine racemase and D-amino acid oxidase (2012), Amino Acids, 43, 1919-1931.
[Komarova 2012] Komarova, N.V.; Golubev, I.V.; Khoronenkova, S.V.; Chubar, T.A.; Tishkov, V.I.; Biochemistry 77, 1181-1189 (2012) Engineering of substrate specificity of D-amino acid oxidase from the yeast Trigonopsis variabilis: directed mutagenesis of Phe258 residue
[Soma 2013] Soma, H.; Furuya, R.; Kaneko, R.; Tsukamoto, A.; Sirasu, K.; Tanigawa, M.; Nagata, Y. D-Amino acid oxidase and presence of D-proline in Xenopus laevis (2013), Comp. Biochem. Physiol. B, 166, 165-171.
[Kopf 2011] Kopf, J.; Hormigo, D.; Garcia, J.L.; Acebal, C.; de la Mata, I.; Arroyo, M. Inhibition of recombinant d-amino acid oxidase from Trigonopsis variabilis by salts (2011), Enzyme Res., 2011, 158541.
[Frattini 2011] Frattini, L.F.; Piubelli, L.; Sacchi, S.; Molla, G.; Pollegioni, L. Is rat an appropriate animal model to study the involvement of D-serine catabolism in schizophrenia? Insights from characterization of D-amino acid oxidase (2011), FEBS J., 278, 4362-4373.
[Hondo 2013] Hondo, T.; Warizaya, M.; Niimi, T.; Namatame, I.; Yamaguchi, T.; Nakanishi, K.; Hamajima, T.; Harada, K.; Sakashita, H.; Matsumoto, Y.; Orita, M.; Takeuchi, M. 4-Hydroxypyridazin-3(2H)-one derivatives as novel D-amino acid oxidase inhibitors (2013), J. Med. Chem., 56, 3582-3592.
[Gisby 2012] Gisby, M.F.; Mudd, E.A.; Day, A.; Plant Physiol. 160, 2219-2226 (2012) Growth of transplastomic cells expressing D-amino acid oxidase in chloroplasts is tolerant to D-alanine and inhibited by D-valine
[Hou 2013] Hou, J.; Liu, Y.; Li, Q.; Yang, J. High activity expression of D-amino acid oxidase in Escherichia coli by the protein expression rate optimization (2013), Protein Expr. Purif., 88, 120-126.
[Pollegioni 2011] Pollegioni, L.; Molla, G. New biotech applications from evolved D-amino acid oxidases (2011), Trends Biotechnol., 29, 276-283.
[Ou 2015] Ou, Q.; Liu, Y.; Deng, J.; Chen, G.; Yang, Y.; Shen, P.; Wu, B.; Jiang, C. A novel D-amino acid oxidase from a contaminated agricultural soil metagenome and its characterization (2015), Antonie van Leeuwenhoek, 107, 1615-1623 .
[Takahashi 2014] Takahashi, S.; Furukawara, M.; Omae, K.; Tadokoro, N.; Saito, Y.; Abe, K.; Kera, Y. A highly stable d-amino acid oxidase of the thermophilic bacterium Rubrobacter xylanophilus (2014), Appl. Environ. Microbiol., 80, 7219-7229 .
[Luks 2017] Luks, L.; Sacchi, S.; Pollegioni, L.; Dietrich, D.R. Novel insights into renal D-amino acid oxidase accumulation propiverine changes DAAO localization and peroxisomal size in vivo (2017), Arch. Toxicol., 91, 427-437 .
[Sacchi 2013] Sacchi, S. D-Serine metabolism new insights into the modulation of D-amino acid oxidase activity (2013), Biochem. Soc. Trans., 41, 1551-1556 .
[Hin 2016] Hin, N.; Duvall, B.; Berry, J.F.; Ferraris, D.V.; Rais, R.; Alt, J.; Rojas, C.; Slusher, B.S.; Tsukamoto, T. D-Amino acid oxidase inhibitors based on the 5-hydroxy-1,2,4-triazin-6(1H)-one scaffold (2016), Bioorg. Med. Chem. Lett., 26, 2088-2091 .
[Xie 2016] Xie, D.; Lu, J.; Xie, J.; Cui, J.; Li, T.F.; Wang, Y.C.; Chen, Y.; Gong, N.; Li, X.Y.; Fu, L.; Wang, Y.X. Discovery and analgesic evaluation of 8-chloro-1,4-dihydropyrido[2,3-b]pyrazine-2,3-dione as a novel potent D-amino acid oxidase inhibitor (2016), Eur. J. Med. Chem., 117, 19-32 .
[Sasabe 2014] Sasabe, J.; Suzuki, M.; Imanishi, N.; Aiso, S. Activity of D-amino acid oxidase is widespread in the human central nervous system (2014), Front. Synaptic Neurosci., 6, 14 .
[Chang 2013] Chang, S.L.; Hsieh, C.H.; Chen, Y.J.; Wang, C.M.; Shih, C.S.; Huang, P.W.; Mir, A.; Lane, H.Y.; Tsai, G.E.; Chang, H.T. The C-terminal region of G72 increases D-amino acid oxidase activity (2013), Int. J. Mol. Sci., 15, 29-43 .
[Du 2015] Du, K.; Sun, J.; Song, X.; Song, C.; Feng, W. Enhancement of the solubility and stability of D-amino acid oxidase by fusion to an elastin like polypeptide (2015), J. Biotechnol., 212, 50-55 .
[Hin 2015] Hin, N.; Duvall, B.; Ferraris, D.; Alt, J.; Thomas, A.G.; Rais, R.; Rojas, C.; Wu, Y.; Wozniak, K.M.; Slusher, B.S.; Tsukamoto, T. 6-Hydroxy-1,2,4-triazine-3,5(2H,4H)-dione derivatives as novel D-amino acid oxidase inhibitors (2015), J. Med. Chem., 58, 7258-7272 .
[Notarangelo 2015] Notarangelo, F.M.; Wang, X.D.; Horning, K.J.; Schwarcz, R. Role of D-amino acid oxidase in the production of kynurenine pathway metabolites from D-tryptophan in mice (2015), J. Neurochem., 136, 804-814.
[Yoshimoto 2014] Yoshimoto, M.; Okamoto, M.; Ujihashi, K.; Okita, T.; Langmuir 30, 6180-6186 (2014) Selective oxidation of D-amino acids catalyzed by oligolamellar liposomes intercalated with D-amino acid oxidase
[Han 2015] Han, H.; Zhu, B.; Fu, X.; You, S.; Wang, B.; Li, Z.; Zhao, W.; Peng, R.; Yao, Q. Overexpression of D-amino acid oxidase from Bradyrhizobium japonicum, enhances resistance to glyphosate in Arabidopsis thaliana (2015), Plant Cell Rep., 34, 2043-2051 .
[Liu 2017] Liu, Q.; Chen, L.; Zhang, Z.; Du, B.; Xiao, Y.; Yang, K.; Gong, L.; Wu, L.; Li, X.; He, Y. pH-Dependent enantioselectivity of D-amino acid oxidase in aqueous solution (2017), Sci. Rep., 7, 2994 .
[Jiang 2017] Jiang, J.F.; Qiao, J.; Mu, X.Y.; Moon, M.H.; Qi, L. Fabrication of enzyme reactor utilizing magnetic porous polymer membrane for screening D-amino acid oxidase inhibitors (2017), Talanta, 165, 251-257 .